Compound: Deoxyshikonin
KEGG compound C18133

[Properties]
  Formula: C16H16O4
  Exact mass: 272.1049
  Mol weight: 272.29

[Reactions]
  3''-Hydroxy-geranylhydroquinone <=> Deoxyshikonin (R09043)
  Deoxyshikonin <=> Shikonin (R09044)

[Pathways]
  Ubiquinone and other terpenoid-quinone biosynthesis (map00130)
  Biosynthesis of secondary metabolites (map01110)

[Cross-references]
  PubChem: 96024350
  ChEBI: 81530
  J-GLOBAL: J19.312G
